Automatic matches of the figure's words to Homo sapiens gene names (unchecked): KIT, MTOR, SRC, BAD

Caption: Intracellular signaling pathways that KIT is involved in. The KIT receptor tyrosine kinase can facilitate multiple signaling pathways when bound to a stem cell factor ligand. The RAS/RAF/MEK/ERK pathway guides cell proliferation. The PI3K-Akt pathway helps determine cell survival and proliferation. The JAK-STAT pathway plays a role in cell proliferation and differentiation/development (Created with BioRender.com accessed on 28 July 2022).
Paper: A Peptide Vaccine Design Targeting KIT Mutations in Acute Myeloid Leukemia. Minji Kim, et al. Pharmaceuticals (Basel). 2023 Jul;16(7):932. PMC10383192, F1
Pathway figure: Peptide Vaccine Design Targeting KIT Mutations in Acute Myeloid Leukemia
